Pathway figure: Constructing an artificial short route for cell-free biosynthesis of the phenethylisoquinoline scaffold
Paper: Constructing an artificial short route for cell-free biosynthesis of the phenethylisoquinoline scaffold. Yuhao Zhang, et al. Synth Syst Biotechnol. 2023 Dec;8(4):610-617. PMC10534260, F1

Caption: Biosynthesis of PIAS and the examples of PIAS-derived natural products. (a) The native biosynthetic pathway of PIAS with eight enzymatic steps. (b) The artificial two-step biosynthesis of PIAS. 4-HPP, 3-(4-hydroxyphenyl) propanol; 4-HDCA, 4-hydroxydihydrocinnamoyl aldehyde; PIAS, phenethylisoquinoline scaffold; ADH7, alcohol dehydrogenase; NOX, NAD(P)H oxidase; NCS, (S)-norcoclaurine synthase.
